Pathway figure: EPEC1 and EHEC use different mechanisms of Tir activated signaling cascades that converge on common host actin nucleation factors, N-WASP and Arp2/3 to form actin pedestals
Paper: Intimate host attachment: enteropathogenic and enterohaemorrhagic Escherichia coli. YuShuan Lai, et al. Cell Microbiol. ;15(11):1796-1808. PMC4036124, F2

Caption: EPEC1 and EHEC use different mechanisms of Tir activated signaling cascades that converge on common host actin nucleation factors, N-WASP and Arp2/3 to form actin pedestals. The major EPEC1 actin pedestal pathway requires phosphorylation of the critical Tir residue Y474, which recruits Nck (pathway 1). Nck can activate N-WASP directly or through WIP. The major EHEC actin pedestal pathway requires Tir residues NPY458 and the EHEC effector EspFU/TccP (pathway 2). EspFu/TccP is linked to Tir via host adaptors IRTKS and IRSp53 and activates N-WASP. Minor EPEC actin assembly pathways utilize Tir residues Y474 or Y454 to initiate Nck independent activation of N-WASP (pathways a and b). A minor actin assembly pathway for EHEC utilizes EspFu, but does not require N-WASP for Arp2/3 activation (pathway c).
